Text mining of the figure suggests these Homo sapiens genes: APC, CHFR, CDC20, CDH1, PLK1, CDC26

Caption: Two different ubiquitin ligases control the stability of the Aurora-A and Polo-like kinases. In normally dividing cells, CHFR is inactivated during progression of the cell cycle (probably by phosphorylation mediated by Akt/protein kinase B at the G2/M transition; not shown). Under these conditions, Aurora-A and Plk1 are degraded during anaphase by a mechanism that involves APC/C-mediated ubiquitination and, at least for Aurora-A, a distributed degron. On microtubule disassembly or altered microtubule dynamics, a checkpoint response that depends on CHFR activation is initiated. The C-terminal cysteine-rich region of CHFR then recognizes the N terminus of Aurora-A, inducing its polyubiquitination and its subsequent proteasomal degradation. Note that this mechanism should also act under normal conditions that affect the basal stability of both Aurora-A and Plk1. CHFR might also be able to generate ubiquitin chains with a Lys63 topology, but the putative substrates for this alternative pathway remain unknown. Notably, CHFR- and APC/C-mediated ubiquitination of Aurora-A and/or Plk1 could target the same lysine residue. A possible interplay between the CHFR and APC/C pathways is thus conceivable, especially at the level of Aurora-A because both ubiquitin ligases require the intact N terminus of this kinase.
Paper: Ubiquitin and SUMO systems in the regulation of mitotic checkpoints. Gustavo J. Gutierrez, et al. Trends Biochem Sci. ;31(6):324-332. PMC3061571, Figure 2
Pathway figure: Two different ubiquitin ligases control the stability of the Aurora-A and Polo-like kinases
